TP53I3: innate immunity interactions
Curated in InnateDB. Organism: Homo sapiens.

- TP53 interacts with TP53I3 (physical association; TP53I3 dna). chromatin immunoprecipitation assay, epithelial cell, glioblastoma cell line, PMID 18443131
- TP53I3 interacts with PTGS2 (physical association; PTGS2 dna, TP53I3 dna). chromatin immunoprecipitation assay, epithelial cell, ovary adenocarcinoma cell line, PMID 21187340